MNXR193528: reaction in the MetaNetX namespace

Reaction: alpha-D-GlcNAc-(1->3)-alpha-L-QuiNAc-(1->3)-alpha-D-GlcNAc-PP-undecaprenol (MNXM1132582) + dTDP-4-deoxy-4-{[(S-3-hydroxybutanoyl-D-alanyl]amino}-alpha-D-quinovose (MNXM1132584) = beta-D-Qui4N(D-Ala-SHb)-(1->6)-alpha-D-GlcNAc-(1->3)-alpha-L-QuiNAc-(1->3)-alpha-D-GlcNAc-PP-Und (MNXM1132583) + dTDP (MNXM152) + H(+) (MNXM1)
Mass and charge balanced.
Compounds:
- alpha-D-GlcNAc-(1->3)-alpha-L-QuiNAc-(1->3)-alpha-D-GlcNAc-PP-undecaprenol (MNXM1132582; metacycM:CPD-23848), C79H129N3O21P2, charge -2, SMILES CC(=O)N[C@@H]1[C@@H](O[C@H]2[C@H](O)[C@@H](CO)O[C@H](OP(=O)([O-])OP(=O)([O-])OC/C=C(/C)CC/C=C(/C)CC/C=C(/C)CC/C=C(/C)CC/C=C(/C)CC/C=C(/C)CC/C=C(/C)CC/C=C(/C)CC/C=C(\C)CC/C=C(\C)CCC=C(C)C)[C@@H]2NC(C)=O)O[C@@H](C)[C@H](O)[C@H]1O[C@H]1O[C@H](CO)[C@@H](O)[C@H](O)[C@H]1NC(C)=O
- dTDP-4-deoxy-4-{[(S-3-hydroxybutanoyl-D-alanyl]amino}-alpha-D-quinovose (MNXM1132584; metacycM:CPD-23850), C23H36N4O17P2, charge -2, SMILES CC1=CN([C@H]2C[C@H](O)[C@@H](COP(=O)([O-])OP(=O)([O-])O[C@H]3O[C@H](C)[C@@H](NC(=O)[C@@H](C)NC(=O)C[C@H](C)O)[C@H](O)[C@H]3O)O2)C(=O)NC1=O
- beta-D-Qui4N(D-Ala-SHb)-(1->6)-alpha-D-GlcNAc-(1->3)-alpha-L-QuiNAc-(1->3)-alpha-D-GlcNAc-PP-Und (MNXM1132583; metacycM:CPD-23849), C92H151N5O27P2, charge -2, SMILES CC(=O)N[C@@H]1[C@@H](O[C@H]2[C@H](O)[C@@H](CO)O[C@H](OP(=O)([O-])OP(=O)([O-])OC/C=C(/C)CC/C=C(/C)CC/C=C(/C)CC/C=C(/C)CC/C=C(/C)CC/C=C(/C)CC/C=C(/C)CC/C=C(/C)CC/C=C(\C)CC/C=C(\C)CCC=C(C)C)[C@@H]2NC(C)=O)O[C@@H](C)[C@H](O)[C@H]1O[C@H]1O[C@H](CO[C@H]2O[C@H](C)[C@@H](NC(=O)[C@@H](C)NC(=O)C[C@H](C)O)[C@H](O)[C@H]2O)[C@@H](O)[C@H](O)[C@H]1NC(C)=O
- dTDP (MNXM152; chebi:58369), C10H13N2O11P2, charge -3, SMILES CC1=CN([C@H]2C[C@H](O)[C@@H](COP(=O)([O-])OP(=O)([O-])[O-])O2)C(=O)NC1=O
- H(+) (MNXM1; mnx:PROTON), H, charge 1, SMILES [H+]
EC numbers: 2.4.1

The same reaction in each source database:
- MetaCyc RXN-21919: dTDP-4-deoxy-4-{[(S-3-hydroxybutanoyl-D-alanyl]amino}-alpha-D-quinovose + alpha-D-GlcNAc-(1->3)-alpha-L-QuiNAc-(1->3)-alpha-D-GlcNAc-PP-undecaprenol => dTDP + beta-D-Qui4N(D-Ala-SHb)-(1->6)-alpha-D-GlcNAc-(1->3)-alpha-L-QuiNAc-(1->3)-alpha-D-GlcNAc-PP-Und + H+
